# Alum, ammonium (USP)
KEGG drug D02842

[Properties]
Formula: 2SO4. 12H2O. Al. NH4
Exact mass: 453.0461
Mol weight: 453.33

[Efficacy]
Astringent (topical)

[Classification]
Anatomical Therapeutic Chemical (ATC) classification > S SENSORY ORGANS > S01 OPHTHALMOLOGICALS > S01X OTHER OPHTHALMOLOGICALS > S01XA Other ophthalmologicals > S01XA07 Alum

[Comment]
ATC code: S01XA07
Chemical structure group: DG01150
Product (DG01150): D01724<JP>

[Cross-references]
CAS: 7784-26-1
PubChem: 17396999
LigandBox: D02842
NIKKAJI: J2.515.932B
